Organism: Dehalococcoides mccartyi (strain ATCC BAA-2266 / KCTC 15142 / 195) (Dehalococcoides ethenogenes (strain 195))

Sub-pathway: 1-deoxy-D-xylulose 5-phosphate from D-glyceraldehyde 3-phosphate and pyruvate
Step 1 of 1: 1-deoxy-D-xylulose-5-phosphate synthase, gene dxs (DET0745), UniProt Q3Z8G9, EC 2.2.1.7
  D-glyceraldehyde 3-phosphate + pyruvate + H(+) = 1-deoxy-D-xylulose 5-phosphate + CO2 [RHEA:12605]
  Cofactors: Mg(2+), thiamine diphosphate
  Evidence for the pathway: by sequence model

Pathway: 1-deoxy-D-xylulose 5-phosphate biosynthesis (metabolic intermediate biosynthesis) in Dehalococcoides mccartyi (strain ATCC BAA-2266 / KCTC 15142 / 195) (Dehalococcoides ethenogenes (strain 195)).
